MNXR110276: (3S)-2,3-epoxy-2,3-dihydrosqualene mutase (cyclizing, alpha-amyrin-forming)

Reaction: alpha-amyrin = (S)-2,3-epoxysqualene
Mass and charge balanced.
EC numbers: 5.4.99.40 (alpha-amyrin synthase)

The same reaction in each source database:
- KEGG R06471 ((3S)-2,3-epoxy-2,3-dihydrosqualene mutase (cyclizing, alpha-amyrin-forming)): (S)-2,3-Epoxysqualene <=> alpha-Amyrin
- MetaCyc RXN-8434: (3S)-2,3-epoxy-2,3-dihydrosqualene => alpha-amyrin
- Rhea 31387: (S)-2,3-epoxysqualene = alpha-amyrin
- ModelSEED rxn04332 ((3S)-2,3-epoxy-2,3-dihydrosqualene mutase (cyclizing, alpha-amyrin-forming); 2,3-oxidosqualene alpha-amyrin cyclase; R06471; alpha-amyrin synthase; mixed amyrin synthase): Squalene 2,3-oxide = alpha-Amyrin
